Rpp40 (MGI:MGI:1346084)
GO-CAM causal activity model. Organism: Mus musculus.

Annotated activities:
- Rpp40 acts causally upstream of or within tRNA 5'-leader removal [PMID 9630247]
- Rpp40 has ribonuclease P activity [PMID 9630247]
Other statements:
- Rpp40 (part of nucleolar ribonuclease P complex) [PMID 9630247]